Reaction: (3R)-hydroxy, 6-cis-tridecenoyl-CoA (MNXM147782) = 2-trans,6-cis-tridecadienoyl-CoA (MNXM147859) + H2O (WATER)
Mass and charge balanced.
Compounds:
- (3R)-hydroxy, 6-cis-tridecenoyl-CoA (MNXM147782; metacycM:CPD-15653), C34H54N7O18P3S, charge -4, SMILES CCCCCC/C=C\CC[C@@H](O)CC(=O)SCCNC(=O)CCNC(=O)[C@H](O)C(C)(C)COP(=O)([O-])OP(=O)([O-])OC[C@H]1O[C@@H](N2C=NC3=C2N=CN=C3N)[C@H](O)[C@@H]1OP(=O)([O-])[O-]
- 2-trans,6-cis-tridecadienoyl-CoA (MNXM147859; metacycM:CPD-15666), C34H52N7O17P3S, charge -4, SMILES CCCCCC/C=C\CC/C=C/C(=O)SCCNC(=O)CCNC(=O)[C@H](O)C(C)(C)COP(=O)([O-])OP(=O)([O-])OC[C@H]1O[C@@H](N2C=NC3=C2N=CN=C3N)[C@H](O)[C@@H]1OP(=O)([O-])[O-]
- H2O (WATER; mnx:WATER), H2O, charge 0, SMILES [H]O[H]

The same reaction in each source database:
- MetaCyc: (3R)-hydroxy, 6-cis-tridecenoyl-CoA <= 2-trans,6-cis-tridecadienoyl-CoA + H2O
- ModelSEED: (3R)-hydroxy, 6-cis-tridecenoyl-CoA = H2O + 2-trans,6-cis-tridecadienoyl-CoA

Names: enoyl-CoA hydratase 2
EC numbers: 4.2.1.119 (enoyl-CoA hydratase 2)
Source identifiers: MetaCyc RXN-14772, ModelSEED rxn46436
MetaNetX MNXR118910
